MNXR112626: S-adenosyl-L-methionine:pretetramid C-methyltransferase

Reaction: S-adenosyl-L-homocysteine + 2 H(+) + 6-methylpretetramide = S-adenosyl-L-methionine + Pretetramid
Mass and charge balanced.
Compounds:
- S-adenosyl-L-homocysteine (MNXM1102167; chebi:57856), C14H20N6O5S, charge 0, SMILES NC1=NC=NC2=C1N=CN2[C@@H]1O[C@H](CSCC[C@H]([NH3+])C(=O)[O-])[C@@H](O)[C@H]1O
- H(+) (MNXM1; mnx:PROTON), H, charge 1, SMILES [H+]
- 6-methylpretetramide (MNXM38883; chebi:132734), C20H14NO6, charge -1, SMILES CC1=C2C=CC=C(O)C2=C(O)C2=C(O)C3=C([O-])C(C(N)=O)=C(O)C=C3C=C12
- S-adenosyl-L-methionine (MNXM1363767; chebi:59789), C15H23N6O5S, charge 1, SMILES C[S+](CC[C@H]([NH3+])C(=O)[O-])C[C@H]1O[C@@H](N2C=NC3=C2N=CN=C3N)[C@H](O)[C@@H]1O
- Pretetramid (MNXM78035; chebi:81646), C19H13NO6, charge 0, SMILES NC(=O)C1=C(O)C=C2C=C3C=C4C=CC=C(O)C4=C(O)C3=C(O)C2=C1O
EC numbers: 2.1.1.-; 2.1.1.M31

The same reaction in each source database:
- KEGG R09189 (S-adenosyl-L-methionine:pretetramid C-methyltransferase): S-Adenosyl-L-methionine + Pretetramid <=> S-Adenosyl-L-homocysteine + 6-Methylpretetramide
- MetaCyc RXN-17982: S-adenosyl-L-methionine + pretetramide => S-adenosyl-L-homocysteine + 6-methylpretetramide + H+
- ModelSEED rxn16051 (S-adenosyl-L-methionine:pretetramid C-methyltransferase; R09189): S-Adenosyl-L-methionine + Pretetramid = S-Adenosyl-homocysteine + H+ + 6-Methylpretetramide
